Organism: Homo sapiens

Complexes listed under this subunit:
[this subunit] x2 [PDB; PDB:5yhu, PDB:5zhu]

Subunit: MYRF